An enzyme

Reaction
- 2 L-tyrosyl-tRNATyr = 2 tRNATyr + cyclo(L-tyrosyl-L-tyrosyl)

Reactions in KEGG
- 2 L-Tyrosyl-tRNA(Tyr) <=> 2 tRNA(Tyr) + Cyclo(L-tyrosyl-L-tyrosyl) (R10335)

Substrates
- L-tyrosyl-tRNA(Tyr)

Products
- tRNA(Tyr); cyclo(L-tyrosyl-L-tyrosyl)

This enzyme is cyclo(L-tyrosyl-L-tyrosyl) synthase.
EC 2.3.2.21
Class: Transferases > Acyltransferases > Aminoacyltransferases
Systematic name: L-tyrosyl-tRNATyr:L-tyrosyl-tRNATyr tyrosyltransferase (cyclizing)
Also called: Rv2275 (gene name); cYY synthase; cyclodityrosine synthase

Comment
- The reaction proceeds following a ping-pong mechanism forming a covalent intermediate between an active site serine and the first L-tyrosine residue [2]. The protein, from the bacterium Mycobacterium tuberculosis, also forms small amounts of cyclo(L-tyrosyl-L-phenylalanyl) [1].

Orthologs
- cyclo(L-tyrosyl-L-tyrosyl) synthase (K17484)

History
- EC 2.3.2.21 created 2013

References
- Gondry M et al. Cyclodipeptide synthases are a family of tRNA-dependent peptide bond-forming enzymes. Nat Chem Biol 5:414-20 (2009) PMID:19430487
- Vetting MW et al. The structure and mechanism of the Mycobacterium tuberculosis cyclodityrosine synthetase. Nat Chem Biol 6:797-9 (2010) PMID:20852636
